Molecular targets for FAK inhibitor combination therapy
Targeting FAK in anti-cancer combination therapies. John C Dawson, et al. Nat Rev Cancer. ;21(5):313-324. PMC8276817, F2

Focal adhesion kinase (FAK) supports myriad oncogenic processes. (i) Activation of the RAS/RAF/MEK signalling cascade is a common oncogenic driver in many tumour types and can be activated by mutations in a tumour type specific manner. KRAS mutations at amino acids G12 or G13 are for example commonly found in colorectal and pancreatic cancer which results in defective GAP-mediated GTP hydrolysis and constitutive activation. In melanoma, BRAF frequently has an activating phosphomimetic mutation at amino acid V600E. In RAS or RAF mutant cancer cells, blockade of the RAS/RAF/MEK pathway using either RAF or MEK inhibitors activates FAK and promotes cell survival by reactivation of ERK signalling,,. The combination of FAK (defactinib) and dual RAF/MEK (VS-6766) inhibitors is being investigated in clinical trials in patients with melanoma, non-small cell lung carcinoma, low grade serous ovarian cancer, colorectal cancer, and other RAS mutant solid tumours–. (ii) In mutant-BRAF colorectal cancer cells, MAPK pathway blockade activates FAK in a β1-integrin and SRC independent way and promotes Wnt/β-catenin signalling and survival. (iii) The small GTPase RHOA regulates the actin cytoskeleton. Activation of the RHOA signalling pathway by either gain-of-function mutation of RHOA and inactivation of the tumour suppressor CDH1 in diffuse gastric cancer activates FAK and subsequent YAP, PI3K and β-catenin signalling. Alternatively, activating mutations in Gαq subunits (GNAQ or GNA11) of heterotrimeric G-proteins in uveal melanoma activates FAK via the RHOA signalling pathway to support YAP signalling and tumour growth. (iv) Activated FAK in diffuse gastric cancer and uveal melanoma alleviates the negative regulation of YAP by LAST1/2. As mutant GNAQ/GNA11 signalling in uveal melanoma also activates the MAPK pathway, the combination of FAK (IN10018) and MEK (cobimetinib) inhibition is being tested in a clinical trial. FAK activity can promote the nuclear translocation of YAP and combinations of FAK inhibitors with inhibitors of YAP expression, for example Histone deacetylase (HDAC) inhibitors, or transcriptional activity, may be needed to reinforce inhibition of oncogenic YAP signalling.

Automatic matches of the figure's words to Homo sapiens gene names (unchecked): CTNNB1, RHOA, LATS1
Automatic matches of the figure's words to Mus musculus gene names (unchecked): ras, Ctnnb1, Rhoa, Lats1
